Electron transport and ATP synthesis

Organism: Bacillus subtilis 168
Source: SubtiWiki functional category

Parent categories: Metabolism

Sub-categories: Electron transport/ other; Electron transport/ other/ based on similarity; ATP synthesis; Regulators of electron transport; Respiration

Genes and their functions:
- arfM (BSU_37290): regulation of anaerobic genes
- fnr (BSU_37310): regulation of anaerobiosis, fermentation and overflow metabolism
   product: transcription regulator (Crp family)
   cofactors: [4Fe-4S] cluster [PMID 29292548]
   effectors: contains an iron-sulfur cluster
   localization: cytoplasm (according to Swiss-Prot)
- resD (BSU_23120): regulation of aerobic and anaerobic respiration
   product: two-component response regulator (OmpR family)
   effectors: phosphorylation likely affects DNA-binding activity
   modification: phosphorylated by resE on an Asp residue
   localization: cytoplasm (according to Swiss-Prot)
- resE (BSU_23110): regulation of aerobic and anaerobic respiration
   product: two-component sensor kinase
   reaction: autophosphorylation, phosphorylation of resD; ATP + protein L-histidine => ADP + protein N-phospho-L-histidine (according to UniProt)
   modification: autophosphorylation on a His residue
   localization: cell membrane (according to UniProt)
- rex (BSU_05970): regulation of fermentation and anaerobic respiration
   product: transcriptional repressor
   effectors: NADH (indication of low oxygen concentration) releases Rex from DNA [PMID 18485070], Rex has a very high affinity for NADH
   localization: cytoplasm (according to Swiss-Prot)
- ctaC (BSU_14890): respiration
   product: cytochrome-c oxidase (subunit II)
   EC: 1.9.3.1
   reaction: 4 [Fe(II)cytochrome c] + 4 H+ + O2 => 4 [Fe(III)cytochrome c] + 2 H2O (according to UniProt)
   cofactors: Cu(A) [PMID 10837475]
   localization: cell membrane [PMID 23880299]
- ctaD (BSU_14900): respiration
   product: cytochrome-c oxidase (subunit I)
   EC: 1.9.3.1
   reaction: 4 [Fe(II)cytochrome c] + 4 H+ + O2 => 4 [Fe(III)cytochrome c] + 2 H2O (according to UniProt)
   cofactors: 2 heme A molecules, Cu(B) [PMID 10837475]
   localization: cell membrane (according to Swiss-Prot)
- ctaE (BSU_14910): respiration
   product: cytochrome-c oxidase (subunit III)
   EC: 1.9.3.1
   reaction: 4 [Fe(II)cytochrome c] + 4 H+ + O2 => 4 [Fe(III)cytochrome c] + 2 H2O (according to UniProt)
   localization: cell membrane [PMID 23880299]
- ctaF (BSU_14920): respiration
   product: cytochrome-c oxidase (subunit IV)
   EC: 1.9.3.1
   reaction: 4 [Fe(II)cytochrome c] + 4 H+ + O2 => 4 [Fe(III)cytochrome c] + 2 H2O (according to UniProt)
   localization: cell membrane (according to Swiss-Prot)
- ctaG (BSU_14930): formation of functional cytochrome C-oxidase (caa3)
   localization: cell membrane (according to UniProt)
- ctaK (BSU_30660): assembly of the CuA center in cytochrome caa3 (together with sco)
   reaction: assembly of the CuA center in cytochrome caa3 (together with sco) [PMID 33590545]
   localization: cell membrane (lipoprotein) [PMID 33590545]
- ctaM (BSU_19140): control of activity of both cytochrome caa3 and cytochrome aa3
   reaction: control of activity of both cytochrome caa3 and cytochrome aa3 [PMID 33590545]
   localization: cell membrane [PMID 33590545]
- cydA (BSU_38760): respiration
   product: cytochrome bd ubiquinol oxidase (subunit I), high affinity terminal oxidase
   reaction: 2 ubiquinol + n H+ + O2 => 2 ubiquinone + n H+ + 2 H2O (according to UniProt)
   cofactors: heme b, heme d (according to UniProt)
   localization: cell membrane (according to Swiss-Prot)
- cydB (BSU_38750): respiration
   product: cytochrome bd ubiquinol oxidase (subunit II), high affinity terminal oxidase
   reaction: 2 ubiquinol + n H+ + O2 => 2  ubiquinone + n H+ + 2 H2O (according to UniProt)
   cofactors: heme b, heme d (according to UniProt)
   localization: cell membrane (according to Swiss-Prot)
- cydC (BSU_38740): required for expression of cytochrome bd
   product: ABC transporter  (membrane protein)
   localization: cell membrane [PMID 10092453]
- cydD (BSU_38730): required for expression of cytochrome bd
   product: ABC transporter  (ATP-binding protein)
   localization: cell membrane [PMID 10092453]
- qoxA (BSU_38170): respiration
   product: cytochrome aa3 quinol oxidase (subunit II)
   EC: 1.10.3.-
   reaction: 2 quinol + O2 => 2 quinone + 2 H2O (according to UniProt)
   localization: cell membrane [PMID 18763711]
- qoxB (BSU_38160): respiration
   product: cytochrome aa3 quinol oxidase (subunit I)
   EC: 1.10.3.-
   reaction: 2 quinol + O2 => 2 quinone + 2 H2O (according to UniProt)
   cofactors: Cu(B) [PMID 10837475]
   localization: cell membrane [PMID 18763711]
- qoxC (BSU_38150): respiration
   product: cytochrome aa3 quinol oxidase (subunit III)
   EC: 1.10.3.-
   reaction: 2 quinol + O2 => 2 quinone + 2 H2O (according to UniProt)
   localization: cell membrane (according to UniProt)
- qoxD (BSU_38140): respiration
   product: cytochrome aa3 quinol oxidase (subunit IV)
   EC: 1.10.3.-
   reaction: 2 quinol + O2 => 2 quinone + 2 H2O (according to UniProt)
   localization: cell membrane (according to UniProt)
- sco (BSU_21750): maturation of cytochrome c oxidase caa3
   product: synthesis of cytochrome oxidase protein
   reaction: electron transfer to the maturing oxidase cytochrome c oxidase caa3 [PMID 19921776]
   cofactors: contains copper bound by two cysteines and a histidine residue [PMID 19921776]
   localization: lipoprotein, cell membrane  [PMID 19921776]
- ythA (BSU_30710): respiration
   product: cytochrome bd2, menaquinol oxidase (7:1 protons)
   localization: cell membrane (according to UniProt)
- ythB (BSU_30720): respiration
   product: cytochrome bd2, menaquinol oxidase (7:1 protons)
   localization: cell membrane (according to UniProt)
- narG (BSU_37280): nitrate respiration, nitrogen assimilation
   product: nitrate reductase (alpha subunit)
   reaction: quinol + nitrate => quinone + H2O + nitrite (according to UniProt)
   cofactors: Fe-S cluster [PMID 11289299]; MoCo [PMID 11289299]
   localization: cell membrane [PMID 23880299]
- narH (BSU_37270): nitrate respiration, nitrogen assimilation
   product: nitrate reductase (beta subunit)
   reaction: quinol + nitrate => quinone + H2O + nitrite (according to UniProt)
   cofactors: Fe-S cluster [PMID 11289299]
   localization: cell membrane (according to UniProt)
- narI (BSU_37250): nitrate respiration, nitrogen assimilation
   product: nitrate reductase (gamma subunit)
   reaction: quinol + nitrate => quinone + H2O + nitrite (according to UniProt)
   cofactors: heme b [PMID 11289299]
   localization: cell membrane (according to UniProt)
- narJ (BSU_37260): nitrate respiration, nitrogen assimilation
   product: chaperone for the nitrate reductase (protein J)
- narK (BSU_37320): nitrate respiration, nitrite export
   product: nitrite extrusion protein
   localization: cell membrane [PMID 18763711]
- nasD (BSU_03300): utilization of nitrite as nitrogen source
   product: assimilatory nitrite reductase (subunit)
   EC: 1.7.1.4
   reaction: 2 H2O + 3 NADP+ + NH4+ => 5 H+ + 3 NADPH + nitrite (according to UniProt); 2 H2O + 3 NAD+ + NH4+ => 5 H+ + 3 NADH + nitrite (according to UniProt)
   cofactors: Fe-S cluster [PMID 11289299]; FAD [PMID 11289299]
- nasE (BSU_03290): utilization of nitrite as nitrogen source
   product: assimilatory nitrite reductase (subunit)
   EC: 1.7.1.4
   reaction: 2 H2O + 3 NADP+ + NH4+ => 5 H+ + 3 NADPH + nitrite (according to UniProt); 2 H2O + 3 NAD+ + NH4+ => 5 H+ + 3 NADH + nitrite (according to UniProt)
   cofactors: NAD [PMID 11289299]; FeS cluster [PMID 29292548]
   localization: cytoplasm (according to Swiss-Prot)
- nasF (BSU_03280): nitrate respiration
   product: uroporphyrinogen methyltransferase
   EC: 2.1.1.107
   reaction: 2 S-adenosyl-L-methionine + uroporphyrinogen III => H+ + precorrin-2 + 2 S-adenosyl-L-homocysteine (according to UniProt)
- ywcJ (BSU_38060): unknown
   localization: cell membrane (according to UniProt)
- yojN (BSU_19390): unknown
- cccA (BSU_25190): respiration
   product: cytochrome c550
   cofactors: heme c [PMID 2166045]
   localization: cell membrane (outer side) [PMID 2166045]
- cccB (BSU_35270): respiration
   product: cytochrome c551
   cofactors: heme C [PMID 33705278]
   localization: cell membrane (outer side), lipoprotein anchored via a diacyl glycerol tail [PMID 10473570]
- ccdA (BSU_17930): cytochrome c synthesis
   product: thiol-disulfide oxidoreductase
   localization: cell membrane (according to Swiss-Prot)
- ndh (BSU_12290): respiration
   product: NADH dehydrogenase (Menaquinone 7 & no proton)
   cofactors: FAD [PMID 31133996]
   localization: membrane associated [PMID 18763711]
- qcrA (BSU_22560): respiration
   product: menaquinol:cytochrome c oxidoreductase (iron-sulfur subunit)
   cofactors: Fe-S cluster [PMID 29292548]
   localization: cell membrane [PMID 23880299]; delivered to the membrane by the tatAY-tatCY protein secretion system, this depends on prior dusulfide bond formation and co-factor insertion [PMID 24652282, 23256564]
- qcrB (BSU_22550): respiration
   product: menaquinol:cytochrome c oxidoreductase (cytochrome b subunit)
   cofactors: heme, covalently bound to Cys-43 [PMID 9535866]
   localization: cell membrane [PMID 23880299]
- qcrC (BSU_22540): respiration
   product: menaquinol:cytochrome c oxidoreductase (cytochrome b/c subunit)
   localization: cell membrane [PMID 23880299]
- resA (BSU_23150): cytochrome c biogenesis
   product: extracytoplasmic thioredoxin
   localization: cell membrane (according to UniProt)
- resB (BSU_23140): cytochrome c biogenesis
   product: part of the resB-resC haem translocase
   reaction: haem-binding protein,  translocation of haem from the cytoplasmic to the extracytoplasmic site of the membrane  [PMID 19682263]
   localization: cell membrane  resB-resC [PMID 19682263]
- resC (BSU_23130): cytochrome c biogenesis
   product: part of the resB-resC haem translocase
   reaction: haem-binding protein, translocation of haem from the cytoplasmic to the extracytoplasmic site of the membrane [PMID 19682263]
   localization: cytoplasma membrane [PMID 19682263]
- yjlC (BSU_12280): respiration
   product: essential subunit of NADH dehydrogenase ndh-yjlC
   localization: associated to the membrane [PMID 40855134]
- cypC (BSU_02100): biosynthesis of beta-hydroxy fatty acid for lipopeptides
   product: fatty acid beta-hydroxylating cytochrome P450, protection against paraquat stress
   reaction: hydroxylation of a long-chain fatty acid (e.g. myristic acid) at the alpha- and beta-positions using hydrogen peroxide as an oxidant [PMID 12519760]; 1,2-saturated fatty acid + H2O2 => 2-hydroxy fatty acid + H2O (according to UniProt); 2,3-saturated fatty acid + H2O2 => 3-hydroxy fatty acid + H2O (according to UniProt)
   cofactors: heme [PMID 40892117]
- etfA (BSU_28520): fatty acid degradation, calcium carbonate biomineralization
   product: electron transfer flavoprotein (alpha subunit)
   cofactors: FAD (according to UniProt)
- etfB (BSU_28530): fatty acid degradation
   product: electron transfer flavoprotein (beta subunit)
   cofactors: FAD (according to UniProt)
- fatR (BSU_27170): unknown
   product: transcriptional repressor of the fatR-yrhJ operon (TetR family)
   modification: phosphorylated by ptkA on Tyr-45, this results in displacement of FatR from the DNA [PMID 23939619]
- fer (BSU_23040): electron transfer
   product: ferredoxin
   cofactors: Fe-S cluster [PMID 29292548]
- hmp (BSU_13040): resistance to NO
   product: flavohemoglobin
   reaction: NADPH + 2 nitric oxide + 2 O2 => H+ + NADP+ + 2 nitrate (according to UniProt); NADH + 2 nitric oxide + 2 O2 => H+ + NAD+ + 2 nitrate (according to UniProt)
   cofactors: FAD (according to UniProt)
- nfrA (BSU_38110): unknown
   product: FMN-containing NADPH-linked nitro/flavin reductase
   reaction: possesses an NADH oxidase activity that leads to high concentrations of oxygen peroxide and an NAD( ) degrading activity leading to free nicotinamide [PMID 20727352]; FMNH2 + NADP+ => FMN + 2 H+ + NADPH (according to UniProt)
   cofactors: FMN or FAD [PMID 21635694]
- tlp (BSU_18030): unknown
   product: thioredoxin-like protein
   localization: spore core (according to Swiss-Prot)
- trxA (BSU_28500): protection of proteins against oxidative damage
   product: thioredoxin
   reaction: cleavage of CoA moieties from modified proteins [PMID 37107313]
   localization: cytoplasm [PMID 17501922]
   essential: yes
- trxB (BSU_34790): keeps thioredoxin in the reduced state
   product: thioredoxin reductase (NADPH)
   EC: 1.8.1.9
   reaction: Thioredoxin + NADP+ => thioredoxin disulfide +  NADPH [PMID 30855939]
   cofactors: FAD [PMID 30855939]
   localization: cytoplasm (according to Swiss-Prot)
   essential: yes
- ycnD (BSU_03860): delivery of FMN to enzymes
   product: NADPH-FMN oxidoreductase
   reaction: FMNH2 + NADP+ => FMN + 2 H+ + NADPH (according to UniProt); FMNH2 + NAD+ => FMN + 2 H+ + NADH (according to UniProt)
   cofactors: FMN or FAD [PMID 21635694]
- yetO (BSU_07250): fatty acid metabolism
   product: NADPH-cytochrome P450 reductase
   EC: 1.6.2.4
   reaction: oxidation of even- and odd-chain saturated and unsaturated fatty acids to the respective omega-3, omega-2 and omega-1 hydroxylated fatty acids [PMID 15375636]; alkane + O2 + reduced [NADPH—hemoprotein reductase] => primary alcohol + H+ + H2O + oxidized [NADPH—hemoprotein reductase] (according to UniProt); NADPH + 2 oxidized [cytochrome P450] => H+ + NADP+ + 2 reduced [cytochrome P450] (according to UniProt)
   cofactors: FAD (according to UniProt)
   localization: cytoplasm (according to Swiss-Prot)
- yjiB (BSU_12210): oxidation of fatty acids
   product: monooxygenase CYP109B1
   reaction: oxidation of saturated fatty acids (conversion up to 99%) and their methyl and ethyl esters (conversion up to 80%) at subterminal positions with a preference for the carbon atoms C11 and C12 counted from the carboxyl group [PMID 20186410]
- ykuN (BSU_14150): electron transfer
   product: flavodoxin
   cofactors: FMN [PMID 25194416]
- ykuP (BSU_14170): electron transfer
   product: flavodoxin
   cofactors: FMN
- yosR (BSU_20030): unknown
   product: thioredoxin
- yrhJ (BSU_27160): fatty acid metabolism
   product: NADPH-cytochrome P450 reductase
   EC: 1.6.2.4
   reaction: hydroxylates medium-chain fatty acids in subterminal positions [PMID 14741768]; organic molecule + O2 + reduced [NADPH—hemoprotein reductase] => alcohol + H+ + H2O + oxidized [NADPH—hemoprotein reductase] (according to UniProt); NADPH + 2 oxidized [cytochrome P450] => H+ + NADP+ + 2 reduced [cytochrome P450] (according to UniProt)
   localization: cytoplasm (according to UniProt)
- yumC (BSU_32110): redox reactions that involve ferredoxin and flavodoxin
   product: ferredoxin/flavodoxin reductase
   EC: 1.18.1.2
   reaction: H+ + NADP+ + 2 reduced [2Fe-2S]-[ferredoxin] => NADPH + 2 oxidized [2Fe-2S]-[ferredoxin] (according to UniProt)
   cofactors: FAD [PMID 20878669]
   modification: active site Cys85 is S-bacillithiolated by NaOCl stress in B. subtilis and other Bacillus species PubMed
   essential: yes
- ahpA (BSU_14220): protection against peroxide stress
   product: alkyl hydroperoxide reductase
   reaction: [protein]-dithiol + hydroperoxide => [protein]-disulfide + alcohol + H2O (according to UniProt)
- cypA (BSU_26740): unknown
   product: cytochrome P450-like enzyme
- forC1 (BSU_12160): unknown
   product: formate:menadione oxidoreductase
   cofactors: 4 4Fe-4S cluster [PMID 34748728, 29292548]; 1 2Fe-2S cluster [PMID 34748728]; molybdenum-bis(molybdopterin guanine dinucleotide) (Mo-bis-MGD) [PMID 34748728]; menachinone-7 [PMID 34748728]
- hypO (BSU_07830): protection against NaOCl stress
   product: NADPH-flavin nitroreductase
   reaction: reduction of 2,6-dinitrotoluene [PMID 31392514]
   cofactors: FMN [PMID 21635694] (according to UniProt); NADP [PMID 31392514]
- nox (BSU_19550): regeneration of NAD from NADH
   product: NADH oxidase
   reaction: NADH + H+ + O2 => NAD+ + H2O [PMID 37106723, 26312069]
   cofactors: FAD [PMID 37106723]
- ycgT (BSU_03270): unknown
   product: NADPH:ferredoxin oxidoreductase
   reaction: H+ + NADP+ + 2 reduced [2Fe-2S]-[ferredoxin] => NADPH + 2 oxidized [2Fe-2S]-[ferredoxin] (according to UniProt)
   cofactors: FAD [PMID 25826316]
- ydbP (BSU_04550): unknown
   localization: cytoplasm (according to UniProt)
- ydeQ (BSU_05300): unknown
   cofactors: FMN or FAD [PMID 21635694]
- ydfQ (BSU_05510): unknown
- yhfW (BSU_10390): unknown
   cofactors: Fe-S cluster [PMID 29292548]
- yneN (BSU_18010): unknown
   localization: cell membrane (according to UniProt)
- yoaE (BSU_18570): unknown
   product: formate dehydrogenase
   cofactors: Fe-S cluster [PMID 29292548]
- yrkL (BSU_26470): unknown
- yusE (BSU_32770): unknown
- yutJ (BSU_32200): unknown
   product: putative NADH dehydrogenase
   cofactors: FAD (according to UniProt) [PMID 21635694]
- ywrO (BSU_35990): unknown
   cofactors: FMN or FAD [PMID 21635694]
- yyaE (BSU_40930): unknown
   cofactors: Fe-S cluster [PMID 29292548]
- atpA (BSU_36830): ATP synthesis
   product: ATP synthase (subunit alpha)
   EC: 3.6.3.14
   reaction: ATP + 4 H+ + H2O => ADP + 5 H+ + phosphate (according to UniProt) see a video
   effectors: ATPase activity is inhibited upon binding of Mg-ADP to atpD [PMID 30580998]
   modification: phosphorylated on ser/ thr/ tyr [PMID 16493705]
   localization: membrane [PMID 18763711]; peripheral via theF0 complex
- atpB (BSU_36870): ATP synthesis
   product: ATP synthase (subunit a))
   reaction: ATP synthesis see a video
   effectors: ATPase activity is inhibited upon binding of Mg-ADP to atpD [PMID 30580998]
   localization: membrane [PMID 18763711]
- atpC (BSU_36800): ATP synthesis
   product: ATP synthase (subunit epsilon)
   reaction: ATP synthesis see a video
   effectors: ATPase activity is inhibited upon binding of Mg-ADP to atpD [PMID 30580998]
   localization: cell membrane (Heterogeneous) [PMID 16479537]; peripheral via theF0 complex
- atpD (BSU_36810): ATP synthesis
   product: ATP synthase (subunit beta))
   EC: 3.6.3.14
   reaction: ATP + 4 H+ + H2O => ADP + 5 H+ + phosphate (according to UniProt), ATP synthesis see a video
   effectors: ATPase activity is inhibited upon binding of Mg-ADP to atpD [PMID 30580998]
   modification: phosphorylated on ser/ thr/ tyr [PMID 16493705]
   localization: membrane [PMID 18763711]; peripheral via theF0 complex
- atpE (BSU_36860): ATP synthesis
   product: ATP synthase (subunit c)
   reaction: ATP synthesis see a video
   effectors: ATPase activity is inhibited upon binding of Mg-ADP to atpD [PMID 30580998]
   localization: membrane [PMID 18763711]
- atpF (BSU_36850): ATP synthesis
   product: ATP synthase (subunit b))
   reaction: ATP synthesis see a video
   effectors: ATPase activity is inhibited upon binding of Mg-ADP to atpD [PMID 30580998]
   localization: membrane [PMID 18763711]
- atpG (BSU_36820): ATP synthesis
   product: ATP synthase (subunit gamma)
   reaction: ATP synthesis see a video
   effectors: ATPase activity is inhibited upon binding of Mg-ADP to atpD [PMID 30580998]
   localization: membrane, peripheral via theF0 complex
- atpH (BSU_36840): ATP synthesis
   product: ATP synthase (subunit delta)
   reaction: ATP synthesis see a video
   effectors: ATPase activity is inhibited upon binding of Mg-ADP to atpD [PMID 30580998]
   modification: phosphorylated on Arg-159 [PMID 22517742]
   localization: membrane (Heterogeneous) [PMID 16479537]; peripheral via the F0 complex; http://subtiwiki.uni-goettingen.de/v3/gene/view/E956A30D97B2941108880F3AD48620C4DB6E0EBD
- atpI (BSU_36880): ATP synthesis
   product: ATP synthase (subunit i))
   reaction: ATP synthesis see a video
   effectors: ATPase activity is inhibited upon binding of Mg-ADP to atpD [PMID 30580998]
   localization: cell membrane (according to UniProt)
- ackA (BSU_29470): overflow metabolism
   product: acetate kinase
   EC: 2.7.2.1
   reaction: acetate + ATP => acetyl phosphate + ADP (according to UniProt)
   localization: cytoplasm (according to Swiss-Prot)
- pgk (BSU_33930): enzyme in glycolysis/ gluconeogenesis
   product: phosphoglycerate kinase
   EC: 2.7.2.3
   reaction: 3-phosphoglycerate + ATP => 1,3-bisphosphoglycerate + ADP (according to UniProt)
   cofactors: Mg2 or Mn2 [PMID 7154941]
   effectors: Inhibited by Co2 , NDP and NMP [PMID 7154941]
   kinetics: Two Substrate Reversible Michaelis-Menten [PMID 7154941]
   modification: phosphorylation on Ser-183 AND Thr-299 [PMID 17218307], [PMID 17726680]
- sucC (BSU_16090): TCA cycle
   product: succinyl-CoA synthetase (beta subunit)
   EC: 6.2.1.5
   reaction: ATP + CoA + succinate => ADP + phosphate + succinyl-CoA (according to UniProt)
   effectors: Inhibited by 2-oxoglutarate, ATP and NADH FEBS Letters; GTP is not accepted by the enzyme FEBS Letters
   kinetics: Reversible Michaelis-Menten FEBS Letters
   modification: phosphorylation on Ser-220 [PMID 17218307]
- sucD (BSU_16100): TCA cycle
   product: succinyl-CoA synthetase (alpha subunit)
   EC: 6.2.1.5
   reaction: ATP + CoA + succinate => ADP + phosphate + succinyl-CoA (according to UniProt)
   effectors: Inhibited by 2-oxoglutarate, ATP and NADH FEBS Letters; GTP is not accepted by the enzyme FEBS Letters
   kinetics: Reversible Michaelis-Menten FEBS Letters
   modification: phosphorylation on (Ser-19 OR Thr-20) [PMID 17218307]
